# Ferritin
Type: complex
Organism: Homo sapiens
Identifier: SIGNOR-C563
Members: FTH1, FTL

Curated causal relations that act on it:
NFE2L2 (Nuclear factor erythroid 2-related factor 2) increases the expression of Ferritin (complex) by transcriptional regulation.
  Evidence (PMID 39534872; Homo sapiens): NFE2L2 is stabilized and translocates to the nucleus, where it dimerizes with sMAF proteins. This complex binds to AREs to mediate the transcription of genes involved in iron metabolism, GSH metabolism, and ROS detoxification. In HCC cells, NFE2L2-mediated upregulation of FTH1 enhances the cellular antioxidant defense by increasing the capacity for iron storage, thereby reducing erastin- or sorafenib-induced ferroptosis

iron(2+) (small molecule) down-regulates the quantity of Ferritin (complex) by binding.
  Evidence (PMID 39534872; Homo sapiens): Fe3+ is taken up by TFRC and exported by SLC40A1. Inside the cell, Fe3+ is reduced to Fe2+, with excess iron stored in ferritin (composed of FTH1 and FTL) or sequestered by MT1G.

FTH1 (Ferritin heavy chain) is a component of Ferritin (complex).
  Evidence (PMID 39534872; Homo sapiens): Ferritin is a spherical protein complex composed of 24 subunits, which include two types: the heavy chain (FTH1) and the light chain (FTL).

FTL (Ferritin light chain) is a component of Ferritin (complex).
  Evidence (PMID 39534872; Homo sapiens): Ferritin is a spherical protein complex composed of 24 subunits, which include two types: the heavy chain (FTH1) and the light chain (FTL).